Reaction catalysed:
- (E)-coniferol + UDP-alpha-D-glucose = 4-O-(beta-D-glucosyl)-(E)-coniferol + UDP + H(+)
Rhea reactions: (E)-coniferol + UDP-alpha-D-glucose = 4-O-(beta-D-glucosyl)-(E)-coniferol + UDP + H(+) (RHEA:23944)

Swiss-Prot proteins (2 in 1 organisms):
- Arabidopsis thaliana (Mouse-ear cress): UGT72E2 (Q9LVR1), UGT72E3 (O81498)

This is EC 2.4.1.111, coniferyl-alcohol glucosyltransferase.
Class: Transferases (EC 2.-.-.-) > Glycosyltransferases (EC 2.4.-.-) > Hexosyltransferases (EC 2.4.1.-)
Comments:
- Sinapyl alcohol can also act as acceptor.
